Organism: Eremothecium gossypii (strain ATCC 10895 / CBS 109.51 / FGSC 9923 / NRRL Y-1056) (Yeast) (Ashbya gossypii)

Sub-pathway: chorismate from D-erythrose 4-phosphate and phosphoenolpyruvate
Step 2 of 7: Pentafunctional AROM polypeptide, gene ARO1 (AGR066W), UniProt Q74ZZ1, EC 4.2.3.4, 2.5.1.19, 2.7.1.71, 4.2.1.10, 1.1.1.25
  7-phospho-2-dehydro-3-deoxy-D-arabino-heptonate = 3-dehydroquinate + phosphate [RHEA:21968]
  3-dehydroquinate = 3-dehydroshikimate + H2O [RHEA:21096]
  shikimate + NADP(+) = 3-dehydroshikimate + NADPH + H(+) [RHEA:17737]
  shikimate + ATP = 3-phosphoshikimate + ADP + H(+) [RHEA:13121]
  3-phosphoshikimate + phosphoenolpyruvate = 5-O-(1-carboxyvinyl)-3-phosphoshikimate + phosphate [RHEA:21256]
  Cofactors: Zn(2+)
  Location: Cytoplasm
  Evidence for the pathway: by sequence model
Step 3 of 7: Pentafunctional AROM polypeptide, gene ARO1 (AGR066W), UniProt Q74ZZ1, EC 4.2.3.4, 2.5.1.19, 2.7.1.71, 4.2.1.10, 1.1.1.25
  7-phospho-2-dehydro-3-deoxy-D-arabino-heptonate = 3-dehydroquinate + phosphate [RHEA:21968]
  3-dehydroquinate = 3-dehydroshikimate + H2O [RHEA:21096]
  shikimate + NADP(+) = 3-dehydroshikimate + NADPH + H(+) [RHEA:17737]
  shikimate + ATP = 3-phosphoshikimate + ADP + H(+) [RHEA:13121]
  3-phosphoshikimate + phosphoenolpyruvate = 5-O-(1-carboxyvinyl)-3-phosphoshikimate + phosphate [RHEA:21256]
  Cofactors: Zn(2+)
  Location: Cytoplasm
  Evidence for the pathway: by sequence model
Step 4 of 7: Pentafunctional AROM polypeptide, gene ARO1 (AGR066W), UniProt Q74ZZ1, EC 4.2.3.4, 2.5.1.19, 2.7.1.71, 4.2.1.10, 1.1.1.25
  7-phospho-2-dehydro-3-deoxy-D-arabino-heptonate = 3-dehydroquinate + phosphate [RHEA:21968]
  3-dehydroquinate = 3-dehydroshikimate + H2O [RHEA:21096]
  shikimate + NADP(+) = 3-dehydroshikimate + NADPH + H(+) [RHEA:17737]
  shikimate + ATP = 3-phosphoshikimate + ADP + H(+) [RHEA:13121]
  3-phosphoshikimate + phosphoenolpyruvate = 5-O-(1-carboxyvinyl)-3-phosphoshikimate + phosphate [RHEA:21256]
  Cofactors: Zn(2+)
  Location: Cytoplasm
  Evidence for the pathway: by sequence model
Step 5 of 7: Pentafunctional AROM polypeptide, gene ARO1 (AGR066W), UniProt Q74ZZ1, EC 4.2.3.4, 2.5.1.19, 2.7.1.71, 4.2.1.10, 1.1.1.25
  7-phospho-2-dehydro-3-deoxy-D-arabino-heptonate = 3-dehydroquinate + phosphate [RHEA:21968]
  3-dehydroquinate = 3-dehydroshikimate + H2O [RHEA:21096]
  shikimate + NADP(+) = 3-dehydroshikimate + NADPH + H(+) [RHEA:17737]
  shikimate + ATP = 3-phosphoshikimate + ADP + H(+) [RHEA:13121]
  3-phosphoshikimate + phosphoenolpyruvate = 5-O-(1-carboxyvinyl)-3-phosphoshikimate + phosphate [RHEA:21256]
  Cofactors: Zn(2+)
  Location: Cytoplasm
  Function: The AROM polypeptide catalyzes 5 consecutive enzymatic reactions in prechorismate polyaromatic amino acid biosynthesis.
  Evidence for the pathway: by sequence model
Step 6 of 7: Pentafunctional AROM polypeptide, gene ARO1 (AGR066W), UniProt Q74ZZ1, EC 4.2.3.4, 2.5.1.19, 2.7.1.71, 4.2.1.10, 1.1.1.25
  7-phospho-2-dehydro-3-deoxy-D-arabino-heptonate = 3-dehydroquinate + phosphate [RHEA:21968]
  3-dehydroquinate = 3-dehydroshikimate + H2O [RHEA:21096]
  shikimate + NADP(+) = 3-dehydroshikimate + NADPH + H(+) [RHEA:17737]
  shikimate + ATP = 3-phosphoshikimate + ADP + H(+) [RHEA:13121]
  3-phosphoshikimate + phosphoenolpyruvate = 5-O-(1-carboxyvinyl)-3-phosphoshikimate + phosphate [RHEA:21256]
  Cofactors: Zn(2+)
  Location: Cytoplasm
  Evidence for the pathway: by sequence model

Pathway: chorismate biosynthesis (metabolic intermediate biosynthesis) in Eremothecium gossypii (strain ATCC 10895 / CBS 109.51 / FGSC 9923 / NRRL Y-1056) (Yeast) (Ashbya gossypii).
